Regulon: CalR regulon
Species: Shewanella halifaxensis HAW-EB4
Database: RegPrecise 3
Biological process: Utilization of aromatic compounds
Regulator family: TetR
Regulator locus tag: Shal_3430
Regulog: CalR - Shewanellaceae
Regulator type: Transcription factor
Regulation mode: repressor
Size: 2 genes in 1 operons
Method: comparative genomics reconstruction; positions are relative to the first gene's start codon

Regulated operons:
- calB-calR. Site: GACCGACTAATCAGTCGGTC at -49 (score 7). Genes: calB (Shal_3429): Probable coniferyl aldehyde dehydrogenase (EC 1.2.1.68); calR (Shal_3430): Transcriptional regulator, TetR family.
